REB1 regulon
Saccharomyces cerevisiae S288c, YEASTRACT+

Systematic name: YBR049C
Product: DNA-binding protein REB1
Targets: 1723 genes: 1289 with DNA binding evidence, 546 with expression evidence, 112 with both
Sign: positive means that the factor raises the gene's expression

EMSA (direct evidence; Van Slyke 2003, PMID 12888520). Strain S288c. Condition: in vitro. Genes bound (1):
CLB2

EMSA (direct evidence; Remacle 1992, PMID 1448083). Strain S288c. Condition: in vitro. Genes bound (1):
ILV1

ChIP (direct evidence; Bai 2011, PMID 21596311). Strain S288c. Condition: YPD medium; mid-log phase. Genes bound (1):
CLN2

EMSA (direct evidence; Wang 1990, PMID 2181283). Strain S288c. Genes bound (1):
SWI5

DNA footprinting (direct evidence; Ju 1990, PMID 2204808). Strain S288c. Condition: in vitro. Genes bound (1):
REB1

EMSA (direct evidence; Chasman 1990, PMID 2361590). Strain S288c. Condition: in vitro. Genes bound (7):
TRP1, ACT1, TRP5, RAP1, CDC19, GAL10, GAL1

RT-PCR - wt vs mutant promoter sequence (direct evidence; Malik 2013, PMID 23836882). Strain S288c. Condition: Grown in YPD media to an OD600 =1.0. Genes positively regulated (1):
GAL10

ChIP (direct evidence; Yan 2015, PMID 26082499). Strain S288c. Genes bound (2):
PFK26, MOB1

Northern blot - wt vs mutant promoter sequence (direct evidence; Roy 2016, PMID 27540088). Strain S288c. Condition: YPD. Genes positively regulated (1):
RRP6

EMSA (direct evidence; Wang 2016, PMID 27601258). Strain S288c. Condition: YPD. Genes positively regulated (1):
TFC6

ChIP (direct evidence; Bosio 2017, PMID 28158860). Strain BY4741. Condition: YPD. Genes bound (2):
NOP6, PUF6

RT-PCR - wt vs mutant promoter sequence (direct evidence; Bosio 2017, PMID 28158860). Strain BY4741. Condition: YPD. Genes positively regulated (2):
NOP6, PUF6

RT-PCR - wt vs mutant promoter sequence (direct evidence; Bosio 2017, PMID 28158860). Strain BY4741. Condition: YP medium - Glucose 30min. Genes positively regulated (1):
NOP6

lacZ - wt vs mutant promoter sequence (direct evidence; Schüller 1994, PMID 7925441). Strain S288c. Condition: SCD medium. Genes positively regulated (2):
FAS1, FAS2

EMSA (direct evidence; Graham 1994, PMID 7934900). Strain S288c. Genes bound (1):
RAP1

lacZ - wt vs mutant promoter sequence (direct evidence; Yagi 1994, PMID 8075210). Strain S288c. Genes bound (1):
TDH3

EMSA (direct evidence; Carmen 1994, PMID 8144571). Strain S288c. Condition: in vitro. Genes bound (1):
ENO1

EMSA (direct evidence; Scott 1993, PMID 8417350). Strain S288c. Genes bound (1):
TPI1

lacZ - wt vs mutant promoter sequence (direct evidence; Packham 1996, PMID 8602150). Strain S288c. Genes bound (1):
PGK1

lacZ - wt vs mutant promoter sequence (direct evidence; McLean 1995, PMID 8817483). Strain S288c. Genes bound (1):
ACT1

DNA footprinting (direct evidence; Erkine 1996, PMID 8943356). Strain S288c. Condition: rich medium (1% yeast extract, 2% Bacto Peptone, 2% dextrose) to early log phase and heat shocked (30-to-39ºC temperature upshift for 15 min). Genes bound (1):
HSC82

EMSA (direct evidence; Angermayr 1997, PMID 9435793). Strain S288c. Genes bound (1):
GCY1

lacZ - wt vs mutant promoter sequence (direct evidence; Wang 1998, PMID 9632820). Strain S288c. Condition: Yeast cells were grown in synthetic complete minimal medium with the necessary supplements with either 2% dextrose or 2% galactose. Cells were collected when the OD600 reached between 1 and 2. Genes negatively regulated (1):
REB1

DNA footprinting (direct evidence; Reagan 1998, PMID 9747705). Strain S288c. Genes bound (2):
GAL10, GAL1

Chip-on-chip (direct evidence; Lee 2002, PMID 12399584). Strain S288c. Condition: YPD medium; mid-log phase. Genes bound (238):
ARL1, PCS60, ABD1, PRP5, BPH1, CDC39, MFG1, GCS1, SHS1, NOP6, SHR3, PPH22, YDL186W, RPO21, RGT2, POL3, NPC2, YDR029W, RAD28, YDR154C, CPR1, RPA14, YDR157W, HOM2, RKM4,
PIB1, TIM11, PEP7, RMT2, PKH3, YEL023C, VAC8, UBC8, PRE1, PRP22, YER039C-A, ISD11, ARG56, NUP157, MYG1, COG3, EPL1, BUD27, BLM10, SEC4, PRE4, GUS1, DOC1, HAP2, EMP24,
IME4, YGL182C, GTS1, YGL159W, YGL152C, NUT1, PRP43, COQ8, MF(ALPHA)2, YGL088W, RPB9, YGR011W, PAC10, NAT2, OKP1, UBR1, PHB2, NAS6, MIC26, YAP1802, YGR242W, MPC3, EFG1, GOS1, THR1,
VMA16, VMA10, BCD1, MLP2, RPL40A, STH1, SDP1, HOS4, SEC24, YIL108W, RPN2, YKE4, TIM44, SGN1, MPH1, AIM21, ELO1, CIS3, RPA34, IME2, OST1, PRE3, TMH11, GRR1, YJR098C,
YUH1, AIM25, YJR128W, FRE2, TOR2, SDH1, AVT3, SRP21, GFA1, RRP14, TEF4, LHS1, MPE1, TOA2, ASK1, YKR015C, BET3, MET1, VPS13, RIX7, IRC19, EMP70, YLR171W, IFH1, UCC1,
MCM5, YLR366W, SEC61, YLR379W, CSR1, RPS29A, COX14, NDI1, YML119W, VRL1, YPT7, CDC5, SUB1, YET2, NUP116, SPC24, RPL15B, NCW1, RGM1, RTP1, HSC82, MRPS17, CEF1, SCJ1, FMP42,
CAT8, GPI12, GLC8, MRPL10, YIF1, POL2, YNL171C, PSD1, RPL42A, CBK1, DCP2, YNL115C, RPC19, CYB5, YNL092W, NST1, RHO2, ASI3, DOM34, PRP2, URK1, PHO91, ACC1, ZRG17, MRX15,
TOP1, RPB11, SIN3, RAT1, CDC21, SKI7, CMR2, RPO31, RPT5, PFY1, ADE2, SMP3, MRPL23, YOR186W, TUF1, LIP5, BFR1, YTM1, YOR318C, HSH49, YOR325W, ALA1, KRE5, PUS1, PGC1,
HRR25, YPL182C, CTI6, TCO89, CCL1, ATH1, APL4, ARP7, NHP6A, YPR053C, SMK1, SEC8, UBA3, ISA2, TKL1, YPR076W, MRPL51, CLB2, TIF3, SEC23, SMX3, GIP4, SNC1, CMC2, IAI11,
SHP1, RRN6, FMT1, REB1, SNR190, SNR189, IMT4, SNR70, SNR8, YNCE0014W, YNCE0008C, YNCD0006W, YNCG0042C

Chip-on-chip (direct evidence; Harbison 2004, PMID 15343339). Strain S288c. Genes bound (39):
RXT2, YBR096W, NPL4, SEC66, TAF2, NOP6, SHR3, CDC9, ENT1, CLB3, RCR2, EHD3, KRS1, SKP1, YDR455C, TOM1, YEL023C, GEA2, PRP22, GCD11, TPA1, YER066C-A, MOT2, NUP157, MAM1,
MCY1, CRP1, SUI2, JJJ3, IBA57, PAN3, RAD5, CTR9, NOP8, IRC23, RAT1, SPP2, RRP36, IAI11

Chip-on-chip (direct evidence; Harbison 2004, PMID 15343339). Strain S288c. Condition: YPD medium; mid-log phase. Genes bound (146):
ABD1, PRP5, BPH1, CDC50, GCS1, SHS1, PPH22, YDL186W, RPO21, ARF2, MRP10, RKM4, PIB1, TIM11, PEP7, RMT2, PKH3, UBC8, MYG1, COG3, SEC4, RTF1, YGL193C, COX13, YGL182C,
GTS1, YGL152C, NUT1, PRP43, COQ8, MF(ALPHA)2, YGL088W, NAT2, UBR1, YAP1802, MPC3, VMA10, BCD1, MLP2, RPL40A, HOS4, SEC24, YIL108W, RPN2, YKE4, TIM44, MPH1, AIM21, RPA34, OST1,
PRE3, TMH11, STE18, YJR087W, GRR1, YJR098C, YUH1, AIM25, SDH1, AVT3, GFA1, RRP14, TEF4, STB6, MPE1, TOA2, YKR015C, MIC60, BET3, MET1, VPS13, IFH1, UCC1, SEC61, CSR1,
COX14, NDI1, YML119W, YPT7, SUB1, YET2, SPC24, RPL15B, NCW1, RGM1, HSC82, MRPS17, GCV2, SCJ1, FMP42, CAT8, GPI12, MRPL10, YNL171C, PSD1, CBK1, YNL115C, RPC19, CYB5, NST1,
RHO2, ASI3, PRP2, URK1, ZRG17, MRX15, TOP1, RPB11, SIN3, CDC21, UFE1, CMR2, ARF3, RPO31, RPT5, PFY1, ADE2, SMP3, MRPL23, TUF1, YTM1, ALA1, KRE5, PGC1, HRR25,
YPL182C, TCO89, CCL1, ATH1, NHP6A, YPR053C, SEC8, ISA2, TKL1, YPR076W, YPR099C, SNT309, CLB2, TIF3, MMS1, SEC23, SMX3, GIP4, SNC1, CMC2, SHP1

Chip-on-chip (direct evidence; Workman 2006, PMID 16709784). Strain S288c. Genes bound (107):
PCS60, ABD1, PRP5, BPH1, GCS1, SHS1, PPH22, YDL186W, RPO21, REG1, RKM4, PIB1, TOM1, RMT2, PKH3, PRP22, HVG1, GLN3, SEC4, CSE1, HAP2, EMP24, YIP4, COX13, MND1,
GTS1, NUT1, PRP43, COQ8, RPB9, MNP1, PAC10, YGR079W, NAT2, OKP1, PHB2, NAS6, YAP1802, MPC3, VMA16, VMA10, BCD1, HOS4, RPN2, YKE4, TIM44, CIS3, OST1, PRE3, YJR098C,
YUH1, SOR1, AVT3, GFA1, MPE1, TOA2, BET3, MET1, VPS13, RIX7, IRC19, CCW12, HOG1, APS1, STB4, NUP116, CSM3, SPC24, MRPS17, GCV2, SCJ1, FMP42, YIF1, POL2, PSD1,
CBK1, IGO1, DCP2, MLS1, YNL115C, RPC19, CYB5, NST1, ASI3, PRP2, URK1, ZRG17, MRX15, RPB11, SIN3, RPO31, RPT5, SMP3, MRPL23, ALA1, KRE5, PGC1, HRR25, ATP4, SEC8,
ISA2, CLB2, SEC23, SMX3, GIP4, SNC1, SHP1

ChIP (direct evidence; Venters 2009, PMID 19124666). Strain S288c. Genes bound (306):
SHE3, CCZ1, SUP45, EXO5, SWD3, FZO1, PCS60, ROT2, PRP5, SPB1, ADP1, BPH1, TAF2, ATG15, CDC50, GCS1, SHS1, WHI4, GDH2, CWC2, NHP2, PPH22, YDL186W, DLD1, PAR32,
CLB3, CDC53, MRP10, ARP2, RPT2, RCR2, EHD3, RSM10, SNF11, ILT1, BMH2, TVP15, ARX1, MKC7, TAF12, VPS64, UME6, MSS4, ATP5, RSC3, PFU1, SUM1, PIB1, PEP7, MUS81,
PPN1, SNF1, PUF6, SEC20, FPR2, URC2, IES6, PMP2, PRP22, BIM1, AFG3, SBH2, GCD11, HVG1, ISD11, MOT2, SBH1, IES5, PUP3, RAD51, GDI1, LSM5, GCG1, TOG1, EPL1,
BUD27, MDJ1, BLM10, NIC96, YFR018C, PRE4, RET2, RPN12, PDE1, RTF1, CSE1, HAP2, ARO8, YIP4, MND1, GTS1, CUP2, NUT1, YGL140C, FLC3, MNP1, SGF73, SDS23, ACB1, ORM1,
YGR054W, MRP13, VOA1, CAF130, PRE9, VPS62, YIP1, RBG2, MIC26, YAP1802, MPC3, PXR1, ECM29, VMA10, BCD1, SAM35, NAM8, SPO16, NMD3, MNL1, ESL1, MLP2, RPL40A, KGD1, QDR2,
RHO3, HIS5, HOS4, SEC24, SLM1, RPN2, ARC15, TIM44, VLD1, YIR016W, YJL213W, CIS3, DAS1, TIM17, LSM1, CCT7, SUI2, RBH2, ARP3, TOR1, CDC11, STE18, JJJ3, IBA57, MET5,
TOR2, AVT3, MRP8, SRP21, GFA1, YET1, YKL063C, MPE1, ASK1, MEH1, FPT1, DID2, BET3, TRZ1, COF1, VPS13, UBI4, FRA1, EMC6, PUF3, YEH1, SRL2, NYV1, GIS3, HOG1,
AVL9, YLR162W, APS1, IDP2, TUB4, UCC1, CDC42, CDA2, LUG1, ADE13, SEC61, CCW14, BLS1, COX14, TUB3, NDI1, YML119W, NUP188, YML082W, ATP18, YML053C, VPS71, MIX17, YET2, NUP116,
CSM3, YTA12, MUB1, SPC24, RPL15B, PKR1, NUP53, RTP1, HSC82, ERG12, SCJ1, FMP42, GPI12, HAS1, GLC8, RPL18B, MRPL10, BNI1, URE2, NNR1, GCR2, CBK1, IGO1, KRE33, NAF1,
RPC19, MET4, NST1, RHO2, TPM1, NIS1, IMP4, SOL1, ZRG17, MRX15, YNR061C, SPT20, SPE2, GAL11, DIS3, HTZ1, TOP1, SFM1, IRC23, RAT1, SKI7, RTS2, RAS1, RPT5, PFY1,
LEO1, ADE2, SPP2, RPB2, ATG40, TUF1, LIP5, MCA1, BFR1, HES1, RPT4, YTM1, SNF2, BUD7, HSH49, FRT1, MYO2, ALA1, KRE5, PRT1, CHP1, PGC1, HRR25, NAB3, CTI6,
TCO89, NAN1, ATP4, YPL068C, LGE1, EGD1, APL4, CSR2, SEC8, ISA2, TKL1, SNT309, MMS1, SKI3, GIP4, SNC1, ILS1, SHP1, YBL055C, SAS3, SCT1, REB1, SPT7, SRS2, ICS3,
NET1, IKS1, IRC8, NUP192, YER175W-A, PLS1

ChIP-seq (direct evidence; Bosio 2017, PMID 28158860). Strain BY4741. Condition: YPD. Genes bound (59):
SPB1, NOP6, NHP2, NOP14, DBP10, KRS1, MAK21, ARX1, RPA14, BFR2, PUF6, SNU13, NOP16, GCD11, PRP43, ENP2, SKI6, MES1, NMD3, SUI2, ANB1, RRN3, RRP14, TEF4, MRT4,
DRS1, DIP2, PWP1, NOP56, YEF3, ERB1, TIF34, HAS1, UPA2, KRI1, KRE33, RPC19, NOP15, IMP4, URK1, DBP6, BUD21, RPO31, GCD1, YTM1, CAF20, DIM1, PUS1, NIP7, CDC60,
NAN1, TIF6, GLN1, TKL1, NOC4, TIF3, MAK16, ILS1, HCA4

ChIP-exo (direct evidence; Rossi 2021, PMID 33692541). Strain BY4741. Condition: YPD medium, 25.C. Genes bound (1147):
YBR090C, TIM12, PHO3, RXT2, YBR096W, LYS2, TEF2, SHE3, CCZ1, HSL7, CKS1, SUP45, TBS1, APD1, YSY6, EXO5, ARL1, UBS1, NPL4, SEC66, UMP1, SWD3, FZO1, RPS6B, SMP1,
YPC1, TAF5, KTR4, MCM7, COS111, TDP1, ROT2, OM14, ABD1, PRP5, DUT1, SRB6, FYV5, MIC10, PRD1, SPB1, YCL042W, GLK1, NFS1, DCC1, YCR006C, ADP1, PGK1, YCR025C, RPS14A,
BPH1, TAF2, BUD31, SED4, ATG15, TUP1, YCR085W, ABP1, CDC39, CDC50, OCA4, MFG1, OST4, GCS1, SHS1, WHI4, GDH2, NOP6, CWC2, NHP2, GLE1, RPL35A, PPH22, YDL186W, VMA1,
RPL41A, AIR2, PAR32, ENT1, CMR1, CLB3, NOP14, RPN5, RPO21, SCM3, ARF2, PPH21, RPL41B, SRF1, CDC53, RPN6, PMT1, LUC7, YDL086W, YDL085C-A, NDE2, YET3, BDF2, PSA1, SIT4,
NPC2, MRP10, SLM3, PRP9, ARP2, MED2, YRB1, RCR2, SOK1, TRP1, GAL3, SNQ2, DAD1, KCS1, ATG31, REG1, RAD28, PST2, MRH1, EHD3, KRS1, RSM10, YDR042C, TPI1, UBC5,
MAK21, RPS13, SNF11, ILT1, BMH2, ARX1, YDR102C, STE5, SAN1, MKC7, TAF12, EKI1, GIR2, ENT5, CPR1, RPA14, ACL4, SEC5, ARG82, RVB1, HST4, UME6, MSS4, UPC2, AHA1,
MFB1, GTB1, PCF11, COX20, HEM1, RKM4, GLO2, ATP5, BFR2, RSC3, CPR5, PFU1, PIB1, RAD34, PEP7, UTP4, SKP1, PEX3, RQC1, SWR1, TRP4, SPC110, EAF1, RVS167, SAC7,
YHP1, PPN1, NHX1, TOM1, PKH3, TRS31, SNF1, PKH1, PUF6, ITR1, SEC20, SMT3, EUG1, FPR2, URC2, AGE1, API2, SNA2, CAN1, NPR2, PRB1, VMA8, GLY1, IES6, GTA1,
GDA1, ANP1, UTR5, HYP2, MTC7, MCM3, VMA3, SNU13, YEL023C, GEA2, EDC3, YEL014C, VAC8, GLC3, GCN4, YEL008W, MIT1, IRC22, NOP16, PRE1, PRP22, AFG3, SPC25, SBH2, RPN3,
YAT2, GCD11, ZRG8, YER034W, ARB1, PHM8, HVG1, YER039C-A, GLN3, RSM18, JHD1, HIS1, THO1, ICL1, MOT2, RNR1, RPS24A, SER3, SBH1, DOT6, IES5, RAD51, RPS8B, NUP157, MAM1,
SWI4, SPR6, SLX8, RPL23B, PMD1, GDI1, LSM5, COG3, BUR6, CHD1, ECM32, BMH1, PDA1, YER186C, ACT1, YPT1, TUB2, RPL22B, MIL1, RIM15, HAC1, EPL1, BUD27, FRS2, GAT1,
MDJ1, YFL015C, HSP12, SMC1, BLM10, SEC4, LOC1, NIC96, YFR018C, RPL2A, YFR035C, CDC26, PRE4, RET2, RPN12, ZIP2, PDE1, BRR6, RTF1, DOC1, CSE1, HAP2, MTO1, MDM34, KIP3,
CLG1, CHC1, POX1, EMP24, YIP4, MDS3, YGL193C, COX13, CDC55, RPS26A, GTS1, PMR1, CUP2, YIP5, AIM14, PEX14, NUT1, RRT6, TIP20, YGL140C, FLC3, RPL1B, SCS3, MET13, PRP43,
COQ8, VPS73, RPL28, YGK1, SRM1, YGL088W, MMS2, MAD1, RPL7A, HSF1, RPB9, MNP1, NPY1, SGF73, PKP2, RAD6, SDS23, OLE1, ALG13, RNA15, DST1, PDR1, ERG4, PMA1, BRP1,
SWC4, CUL3, SEC9, NMA2, MCY1, THG1, YGR025W, YGR026W, RPS25A, RPL26B, CAX4, ORM1, YGR045C, TAM41, YGR054W, RSC1, ERG25, PAC10, YGR079W, MRP13, RPL11B, YGR117C, RPS23A, YGR130C, FHN1,
PHB1, PEX4, CAF130, PRE9, CBF2, VPS62, BTN2, ENP2, NAT2, RPL24B, GPC1, CYS4, PTI1, YIP1, RBG2, PBP1, OKP1, UBR1, TYS1, TDH3, SKI6, FYV8, PMT6, PCT1, YCH1,
ADE3, YGR210C, ZPR1, MRPL9, NAS6, MIC26, YAP1802, MPC3, COQ6, GND2, YGR266W, HUA1, PXR1, ERV29, ZUO1, MAL13, RPL8A, ECM29, NPR3, DUR3, RPS20, SHU1, STP2, MYO1, THR1,
VMA16, VMA10, BCD1, PPE1, KSP1, SAM35, IPI1, NAM8, YHS7, YCK1, SPL2, RPL42B, CHS7, SKG6, PEX28, SPO16, RTT107, DBP8, NMD3, ENO2, CTR2, EGD2, MDM31, RPS4B, MNL1,
SKN7, IMD2, CSS1, POT1, BNR1, ESL1, MCM10, MLP2, RPL40A, PAN6, TAO3, MET18, RRT14, STH1, KGD1, RHO3, HIS5, HOS4, YIL108W, PFK26, MOB1, SLM1, SHQ1, YIL102C, RPN2,
ARC15, SNP1, RGI2, VHR1, YKE4, TIM44, RPL2B, MPH1, AIM21, PAN1, EGH1, VLD1, RPR2, YIR016W, LYS1, NRE1, MBB1, ELO1, RPS14B, SWE1, GON7, HSP150, CIS3, DAS1, ROQ1,
TIM17, RPS21B, LSM1, MTC1, MDV1, CCT7, PRM10, IME2, PAM16, BBC1, MPS3, CTK2, OST1, MRX12, SAG1, POL31, SUI2, TDH2, ANB1, ARP3, TOR1, CDC11, STE18, GRR1, JSN1,
BUD4, YJR096W, JJJ3, YJR098C, YUH1, RSM7, YJR115W, IBA57, RSF2, EFM3, MET5, RPS4A, TOR2, MNN4, DPH2, CNB1, LOT5, FAS1, GPM1, MCR1, SDH1, AVT3, RPT1, LTV1, MRP8,
SRP21, SBA1, KTI12, GFA1, CWP2, CYT2, SRX1, TEF4, VMA5, STB6, YKL063C, BLI1, FBA1, MPE1, TOA2, NUP120, TMA19, MDM35, ASK1, SFK1, DCW1, UGP1, TUL1, MAE1, PAN3,
URA6, SKA1, UFD4, MRT4, MRPL13, MEH1, FPT1, YKR015C, BCH2, SAP190, DAL80, DID2, YKR041W, UTH1, NAP1, FMP46, TRK2, LAS1, OAF3, BET3, MET1, YKR075C, ECM4, TRZ1, MTD1,
COF1, LDB18, VPS13, UBI4, ENT4, FRA1, TPO1, ISA1, SSA2, HIF1, SPA2, BPT1, EMC6, PUF3, YEH1, PSR1, COX17, DRS1, SED5, AAT2, ADE16, RPL15A, RAD5, RSC58, PDC1,
STU2, SPT8, RPL10, FMP25, SRL2, NYV1, GIS3, IOC2, CCW12, HOG1, AVL9, DCN1, DIP2, SLS1, RRN5, PEP3, GID11, STM1, YLR156W, YLR159W, YLR161W, YLR162W, RPS31, UPS2, APS1,
DPH5, TAG1, IDP2, PWP1, TUB4, CRR1, UCC1, YLR225C, BUR2, CDC42, VPS63, YPT6, TMA7, RPS28B, SMD2, YSH1, YLR278C, RSO55, YHC1, ECM38, CDA2, IMH1, CDC25, RPL38, RPS25B,
LUG1, ILV5, ATG33, RSC2, YLR358C, ADE13, FBP1, SEC61, RPS29A, STE23, CCW14, DUS3, BLS1, UTP21, BER1, TUS1, TDA5, DIF1, CAR2, PDP3, COX14, MSC1, TUB3, PHO84, YML122C,
GTR1, NDI1, TAF8, ZDS2, NUP188, CAC2, TUB1, YML082W, ATP18, TDA9, TEM1, RPS1B, NTE1, HUG1, YML053C, RRN11, VPS71, RPS18B, YML6, RPS17A, MIN4, YAP1, YPT7, CDC5, AIM34,
CLU1, SEC59, BUD22, STB4, SUB1, YET2, ARA2, ARG80, NUP116, CSM3, ERB1, NAT4, MOT3, PDS5, SPG4, ASC1, SPC24, RPL15B, YMR122C, NCW1, PKR1, EPO1, CIN4, RIM11, SIP5,
RPL13B, RPS16A, TIF34, YIM1, NUP53, EAR1, HOT1, SSO2, ADD37, RTP1, HSC82, MRPS17, GCV2, PFK2, YMR206W, HFA1, CEF1, SCJ1, FMP42, FSH2, CUS1, YHM2, RKR1, PET111, ROY1,
YMR265C, GPI12, HAS1, TDA1, GOT1, LCB1, YME2, FKS3, GLC8, ELP6, TGL3, PRE5, RPD3, PEX6, VNX1, ABH1, KRI1, MCK1, BXI1, RPS19B, RPL18B, PCL1, MRPL10, POP3, HCH1,
ERG24, PRM1, BNI1, YIF1, POL2, SUI1, BNI4, CSL4, PDR16, URE2, JJJ1, POP1, GCR2, WHI3, DUG3, YNL190W, MRPL19, YNL184C, RPS3, MRPL22, PSD1, FMP41, RPL42A, CBK1, PGA1,
IGO1, FYV6, FAR11, SPC98, NAF1, DCP2, RPC19, CYB5, NOP15, MET4, YNL092W, NST1, RHO2, TOP2, TPM1, NIS1, MKS1, IMP4, RPL9B, SUN4, SFB2, ALG11, SIW14, HHT2, ASI3,
SIS1, LST8, PRP2, PHO91, YNR014W, ACC1, TIM23, RSM19, DBP6, ZRG17, MRX15, POP2, SPT20, PEX11, RIB4, RRP40, CDC33, RTC1, VPS68, HRP1, RPS19A, RPL18A, SHR5, ZEO1, YPQ1,
MHF1, ADH1, YOL085C, MAM3, GAL11, YOL024W, IFM1, DIS3, TAT2, HTZ1, PLB3, TOP1, RPB11, SIN3, HSP10, SFM1, DDL1, AHC1, HST3, IRC23, DBP5, RAT1, RPL3, NRT1, SGO1,
UFE1, SKI7, RTS2, YVC1, CMR2, ARF3, RAS1, RPO31, RPT5, PFY1, UBP2, ADE2, SPP2, SMP3, MRPL23, RPB2, ATG40, PDR5, PUP1, PET123, FYV12, SER1, TUF1, LIP5, MCA1,
BFR1, MRM1, DSC3, RPL33B, DFR1, HES1, ENV9, SRL1, DSE3, RBL2, PNT1, YOR268C, FSF1, YTM1, RIM20, CAF20, HUA2, RDL1, RRP36, SNF2, YPK9, MBF1, RAX1, YOR302W, CPA1,
DGK1, HSH49, FRT1, MYO2, KRE5, CIN1, SOG2, MSC6, PRT1, PRE10, RPS12, GPB1, NDD1, NUD1, MDL2, KAR9, DIM1, YPL261C, CUB1, CLN2, ATG41, RPL36B, YAR1, SUI3, FAS2,
CHP1, SAR1, CBP3, PUS1, NIP7, RKM1, TYW1, PGC1, RPL7B, NAB3, GUP2, CTI6, TCO89, DAP1, MEX67, MRX4, BEM4, CDC60, KIP2, RRD2, RPL33A, TBF1, NAN1, VPS30, IDI1,
HOS3, CAR1, RPS9A, ATP4, GPI2, GCR1, YPL068C, HTC1, ALD6, GRX5, PDR12, LGE1, LEE1, EGD1, PMA2, ERG10, SMA1, CIT3, CCL1, ATH1, APL4, CSR2, ARP7, GLN1, VMA13,
ERV2, PUF2, RPL43A, YPR053C, SMK1, SEC8, UBA3, ISA2, NOT5, TKL1, MRL1, TEF1, GRS2, ASR1, MRPL51, SNT309, RPL11A, PRE2, CLB2, YPR127W, SPN1, TOM5, NOC4, ASN1, NCE102,
MMS1, SEC23, SMX3, DPM1, GDB1, CDC19, GIP4, SNC1, MYO4, FRT2, LDS1, PSK1, SSA1, EFB1, ROX3, RPL32, ATG8, ILS1, SSA3, RPS8A, IAI11, SHP1, YBL055C, SAS3, PIN4,
SEC17, EDE1, PSY4, COR1, YBL044W, YBL036C, POL12, RIB1, HEK2, YBL029C-A, RRN6, FMT1, SCT1, UTP20, HHT1, KAP104, PDX3, RPS11B, REB1, YBR053C, PRP6, MRX18, CNM1, ECM2, SLM4,
RPL19A, AAC3, DPB11, ICS3, NET1, TDH1, IRC8, GYP6, YJL043W, NUP192, KAR2, HCA4, ECM19, YBR182C-A, YBR219C, YCR024C-B, YCR095W-A, LYS20, YDR524C-B, YGL188C-A, YGR035W-A, YHR022C-A, CMI7, YIR018C-A, YLR157C-C,
YKL096C-B, YLR156C-A, YLR264C-A, DPA10, YLR406C-A, YMR001C-A, MIN3, CMC4, KSH1, YOL019W-A, MCO10, YOR072W-B, COA2, YPL152W-A, SPO24, YJL077W-B, YLR159C-A, YDR524W-C, YLR157W-E, RDT1, YER145C-A, MIN9

Northern blot - wt vs TF mutant (indirect evidence; Angermayr 2003, PMID 12536147). Strain S288c. Condition: YPD medium; mid-log phase. Genes positively regulated (1):
GCY1

Microarray analysis - wt vs TF mutant (indirect evidence; Reimand 2010, PMID 20385592). Strain S288c. Condition: YPD medium; mid-log phase. Genes positively regulated (4):
YML116W-A, YML057C-A, YAL042C-A, YAL034C-B

Microarray analysis - wt vs TF mutant (indirect evidence; Reimand 2010, PMID 20385592). Strain S288c. Condition: YPD medium; mid-log phase. Genes negatively regulated (3):
YDR034C-D, YGR161C-D, YDR210C-D

 (Wang 1990, PMID 2181283). Strain S288c. Genes regulated, sign not stated (3):
CDC9, TOP1, SIN3

lacZ - wt vs TF mutant (indirect evidence; Jansma 1996, PMID 8948647). Strain S288c. Condition: YPD medium; mid-log phase. Genes positively regulated (2):
RPO21, RPB2

Microarray analysis - WT vs TF Deletion (indirect evidence; Reimand 2010, PMID 20385592). Strain BY4741; S288C; R1158. Condition: Standard YPD conditions Dataset ewxtracted from The Longhorn Array Database (LAD). Transcription factor gene deletion. Genes positively regulated (332):
PHO3, RTC2, TOS1, ARO4, SSH1, COS2, CHA1, APA1, ELO2, YIH1, SSB1, HNT1, RPN6, BDF2, RPS29B, RAD59, NOP1, RPT2, RPL4B, RLI1, YDR094W, TVP15, SAN1, HOM2, HSP42,
UBC1, CPP2, TCP1, AHA1, ADK1, RTN1, DIN7, DPP1, CFT1, ASP1, YDR341C, TRP4, RVS167, IAT4, YDR396W, RPB7, DFM1, RPN9, NPL3, RPS18A, YDR476C, SLD5, SAM2, API2, SNA2,
AVT2, GLY1, HYP2, SNU13, URA3, PRO3, GCD11, GAL83, YPT31, SAH1, ERG28, HOM3, HIS1, RPL34A, HMF1, VTC1, ALD5, GET2, TRP2, MET6, AVT6, YER119C-A, RPS26B, OXA1, GCG1,
AGP3, ACT1, FRS2, AUA1, WWM1, GSY1, IGD1, ATG18, RET2, IRC7, VEL1, HXK2, KAP114, VRG4, SDT1, NIF3, SIP2, YIP4, RPS26A, ATG1, HUR1, MRM2, MLC1, ARC1, YGL072C,
PRM8, YGL052W, MST27, YGL039W, ERG4, LEU1, RPN14, ERG26, YGR018C, SCM4, SMD1, YGR137W, YIP1, YGR176W, TYS1, SKI6, ZPR1, HSV2, YHB1, MPC3, RIE1, YGR259C, TNA1, BGL2, ZUO1,
COS6, COS8, RPL8A, GOS1, NPR3, AIM17, NEM1, ARG4, DED81, THR1, VMA16, SLT2, PAL2, KIC1, CDC12, NDT80, CHS7, SOL3, OYE2, GND1, ERG9, RPS4B, BAT1, PHO12, SUC2,
CSM2, QDR2, PRM5, HIS5, LYS12, MMF1, PCL7, RPL2B, DAL1, LYS1, YIR042C, YIR043C, REE1, RPS14B, GON7, RPL17B, HSP150, CIS3, YJL152W, IRC9, RPE1, PRM10, PHS1, YJL027C, YJL007C,
PRE3, TMA22, YJR015W, ILV3, CPR7, POL32, ANB1, OSM1, ARP3, LIA1, HOC1, MIR1, ADO1, STE24, YJR146W, HMS2, SRY1, YRA2, LOT5, RPL17A, KDX1, RCN1, PGM1, OAC1, YKL097C,
SRX1, TEF4, SFK1, MMO1, YKL030W, YKR005C, FPT1, NAP1, TIF1, SIS2, MSA2, OMA1, MMP1, RPL8B, SSA2, DPS1, PSR2, SHM2, RPL22A, YLR101C, YPS1, DPH5, NCW2, MAP1, YLR257W,
GSP1, TAD3, YLR339C, RPP0, RPL26A, ORM2, ILV5, SEC61, CSR1, PUN1, ERG13, RPL6A, SML1, ERG6, CCS1, ARG7, YMR103C, ILV2, YMR119W-A, YMR141C, RPL13B, HSC82, ERG2, ERG12, LCB1,
DIA1, COS1, KRE1, RPS19B, RPL18B, ZWF1, LEU4, RPL16B, RPL9B, YNL058C, YNL057W, YNL043C, SIS1, MVD1, LYS9, YNR061C, MDH2, SPE2, RPS15, GAS5, CMK2, YOL014W, STI1, RPL3, YOR102W,
HIS3, YOR203W, NPT1, WTM1, SRL1, YOR248W, CLP1, CAF20, YOR277C, FSH3, PRO2, YOR385W, SAM3, HSP82, SAR1, RPL7B, RPL5, CAR1, CAM1, ERG10, CMR3, YOP1, TKL1, MEP3, GDH3,
BDH1, GCV3, RBG1, CYS3, EFB1, UIP3, MST28, BNA4, YBL083C, HEK2, FMT1, GPI18, RCR1, FUR4, OLA1, RPL4A, CSG2, FAT1, ZTA1, RPS11B, UBC4, MIS1, RPL19A, SIP4, BIT61,
ZAP1, UBX6, NUP192, YBR219C, YGR109W-A, MIP6, YLL044W

Microarray analysis - WT vs TF Deletion (indirect evidence; Reimand 2010, PMID 20385592). Strain BY4741; S288C; R1158. Condition: Standard YPD conditions Dataset ewxtracted from The Longhorn Array Database (LAD). Transcription factor gene deletion. Genes negatively regulated (204):
VID24, SPB1, CIT2, RBP95, HMRA1, STP4, BSC1, YDR029W, MRX14, CDC37, NGG1, MSS116, MGP12, SSF2, MRPS28, HXT7, HXT6, CNL1, MOR1, YDR444W, TSA2, RML2, NUG1, GPP2, SWI4,
SPI1, RPO41, BUD27, HSP12, IES1, OST5, YGR122C-A, ENP2, YGR151C, PXR1, OTU2, MRP4, VMA22, SET1, SPS100, IMP3, UTP9, SLN1, UTP25, ACO2, NCA3, ASF1, ABM1, DAN1, DAN4,
LTV1, APE1, CSE4, HCS1, BYE1, UTH1, ESL2, RIX7, COX17, FYV7, REX3, YLR162W, YLR171W, COA4, PIG1, YLR297W, ACO1, MMS22, RSC2, SWC7, MSC1, PML39, TAF11, MRPL39, YAP1,
BUD22, YMR046W-A, YMR085W, YMR090W, LAF1, PGM2, YMR158C-A, ALD3, ALD2, YMR173W-A, PAI3, ICY1, GAD1, HOR7, PEX6, ATX1, JJJ1, YGP1, MSK1, RNH201, AQR1, SNI445, YNL034W, HHF2, YNL018C,
ATP23, YOL106W, SDD3, SDH5, DDR2, YOL046C, NTG2, NOP12, TIR4, TIR2, HMS1, RSB1, NOB1, BUD21, ULS1, PEX27, TOA1, GEP3, HES1, RRP36, YOR289W, YOR333C, TYE7, YOR345C, PYK2,
FRE3, HSP32, PBI1, GRE1, RSA1, YPL136W, YPL088W, YPL044C, NOP4, PDH1, YPR002C-A, JID1, OPY2, BDH2, ECM1, MAK16, ERP2, SWH1, YBL107W-A, HHT1, YBR012C, YRO2, YJL086C, PRY1, YAR009C,
YDR034C-C, YDR098C-A, YDR170W-A, YDR210C-C, YDR210W-A, YDR316W-A, YDR365W-A, YER138C, YER137C-A, YER159C-A, YGR038C-A, YAR010C, YGR027W-A, YGR109W-B, YGR161C-C, YHL009W-A, YJR027W, YJR028W, YJR026W, YLR035C-A, YLR157C-A, YLR227W-A, YLR256W-A, YLR410W-A, YML040W,
YMR045C, YNL284C-A, YNL054W-A, YOL103W-B, YOL103W-A, YOR192C-A, YOR343W-B, YOR343W-A, YPL257W-A, YPL257W-B, YBL005W-A, YBR012W-A, YBL101W-A, YBR012W-B, YCL020W, YDR261W-A, YFL002W-B, YGR161W-A, YGR161W-B, YHR214C-B, YHR214C-C, YJR029W, YLR410W-B, YML045W-A, YMR046C,
YMR050C, YMR051C, YOR192C-B, YPR158W-B
